7-dehydrocholesterol
Rattus norvegicus, Comparative Toxicogenomics Database, MeSH C016705

7-dehydrocholesterol results in decreased activity of protein:
- Cyp7a1 (PMID 1175606)
